3-hydroxy-acyl-[acyl-carrier-protein] dehydratase (3-hydroxyacyl-[acyl-carrier-protein] dehydratase FabZ, fabZ, UniProt A6V1E3)

Organism: Pseudomonas paraeruginosa PA7
EC: 4.2.1.59
Copies in the complex: 6

Function
Involved in unsaturated fatty acids biosynthesis. Catalyzes the dehydration of short chain beta-hydroxyacyl-ACPs and long chain saturated and unsaturated beta-hydroxyacyl-ACPs.

Reactions catalysed
an (R)-3-hydroxydecanoyl-[acp]  => Water + a trans-Δ2-decenoyl-[acp] 
a (3R)-hydroxy cis Δ5-dodecenoyl-[acp] => Water + trans-Δ3-cis-Δ5-dodecenoyl-[acp]
(R)-3-hydroxyoctanoyl-[acp]  => Water +  trans oct-2-enoyl-[acp] 
(3R)-3-hydroxymyristoyl-[acp]  => Water +  trans tetradec-2-enoyl-[acp]